Category: extracellular (part 1 of 2)
Organism: Homo sapiens
Source: GO Intercell, mainclass

Members (4295):
1. 2, A0A075B7B6, A0A075B7B8, A0A075B7D0, A0A075B7D4, A0A075B7D8, A0A075B7E8, A0A075B7F0, A0A075B7F1, A0A087WW49, A0A087WYE8, A0A0B4J2B5, A0A0B4J2B6, A0A0B4J2B8, A0A0C4DH90, A0A0G2JRQ6, A0A0J9YW62, A0A0J9YWU9, A0A0J9YY99, A0A1B0GUV8, A0A2R8Y747, A0AAG2SVT6, A0AAG2SWI5, A0AAG2SXZ4, A0AAG2TU05, A0AAG2TV02, A0AAG2TVE0, A0AAG2UXZ5, A1BG, A2M, A2ML1, A8MTW9, A8MUN3, AADACL2, AARS1, AASDHPPT, ABCA3, ABCB1, ABCB11, ABCB4, ABCB6, ABCC1, ABCC11, ABCC6, ABHD14B, ABHD15, ABHD18, ABHD8, ABI1, ABI3BP
2. ABO, ACAA1, ACAN, ACAT1, ACAT2, ACE, ACE2, ACHE, ACLY, ACO1, ACOT11, ACOT7, ACP1, ACP2, ACP3, ACP7, ACR, ACRBP, ACSL4, ACSM1, ACTA1, ACTA2, ACTB, ACTBL2, ACTC1, ACTG1, ACTG2, ACTN1, ACTN2, ACTN3, ACTN4, ACTR10, ACTR1A, ACTR1B, ACTR2, ACTR3, ACTR3B, ACTR3C, ACY1, ACY3, ADA2, ADAM10, ADAM12, ADAM15, ADAM23, ADAM28, ADAM9, ADAMDEC1, ADAMTS1, ADAMTS10
3. ADAMTS12, ADAMTS13, ADAMTS14, ADAMTS15, ADAMTS16, ADAMTS17, ADAMTS18, ADAMTS19, ADAMTS2, ADAMTS20, ADAMTS3, ADAMTS4, ADAMTS5, ADAMTS6, ADAMTS7, ADAMTS8, ADAMTS9, ADAMTSL1, ADAMTSL2, ADAMTSL3, ADAMTSL4, ADAMTSL5, ADCY1, ADCY10, ADCYAP1, ADGRB1, ADGRB2, ADGRB3, ADGRE3, ADGRE4P, ADGRE5, ADGRF1, ADGRG1, ADGRG2, ADGRV1, ADH5, ADH6, ADIPOQ, ADIRF, ADISSP, ADM, ADM2, ADM5, ADNP, ADPGK, ADPRH, ADSS2, AEBP1, AFM, AFP
4. AGA, AGAP2, AGER, AGGF1, AGL, AGO2, AGR2, AGRN, AGRP, AGT, AHCTF1, AHCY, AHCYL1, AHNAK, AHSA1, AHSG, AIF1L, AIFM2, AIMP1, AK1, AK2, AKR1A1, AKR1B1, AKR1B10, AKR1C1, AKR1C3, AKR1C4, AKR7A2, AKR7A3, AKR7L, ALAD, ALB, ALCAM, ALDH1A1, ALDH1A3, ALDH1L1, ALDH1L2, ALDH2, ALDH3A1, ALDH3B1, ALDH7A1, ALDH8A1, ALDH9A1, ALDOA, ALDOB, ALDOC, ALK, ALKAL1, ALKAL2, ALOX12
5. ALOX15B, ALOX5, ALPG, ALPI, ALPL, ALYREF, AMBN, AMBP, AMELX, AMELY, AMH, AMN, AMPD3, AMTN, AMY1A, AMY1B, AMY1C, AMY2A, AMY2B, ANG, ANGPT1, ANGPT2, ANGPT4, ANGPTL1, ANGPTL2, ANGPTL3, ANGPTL4, ANGPTL5, ANGPTL6, ANGPTL7, ANGPTL8, ANKFY1, ANKH, ANO1, ANO6, ANOS1, ANP32B, ANPEP, ANTXR2, ANXA1, ANXA11, ANXA13, ANXA2, ANXA2P2, ANXA3, ANXA4, ANXA5, ANXA6, ANXA7, AOAH
6. AOC1, AOX1, AP1M1, AP2M1, AP3B1, AP4M1, APAF1, APCS, APEH, APELA, APLN, APLP2, APOA1, APOA2, APOA4, APOA5, APOB, APOBR, APOC1, APOC2, APOC3, APOC4, APOD, APOE, APOF, APOH, APOL1, APOL2, APOL3, APOL4, APOL5, APOL6, APOLD1, APOM, APOO, APOOL, APP, APPL1, APPL2, APRT, AQP1, AQP2, AQP4, AQP5, ARC, AREG, ARF1, ARF3, ARF4, ARF5
7. ARF6, ARG1, ARHGAP1, ARHGAP23, ARHGAP45, ARHGAP9, ARHGDIA, ARHGDIB, ARHGEF12, ARHGEF18, ARL15, ARL3, ARL6, ARL8A, ARL8B, ARMC3, ARMC8, ARMC9, ARPC1A, ARPC1B, ARPC2, ARPC3, ARPC4, ARPC5, ARPC5L, ARRDC1, ARRDC4, ARSA, ARSB, ARSF, ARSG, ARSI, ARSJ, ARSK, ARSL, ART3, ART4, ART5, ARTN, ASAH1, ASAH2, ASGR1, ASIP, ASL, ASPN, ASS1, ASTL, ATAD2, ATG7, ATIC
8. ATP1A1, ATP1A2, ATP1A3, ATP1B1, ATP1B3, ATP2B1, ATP2B2, ATP2B3, ATP4A, ATP5F1A, ATP5F1B, ATP6AP1, ATP6AP2, ATP6V0A1, ATP6V0A4, ATP6V0C, ATP6V0D1, ATP6V0D2, ATP6V1A, ATP6V1B1, ATP6V1B2, ATP6V1C1, ATP6V1C2, ATP6V1D, ATP6V1E1, ATP6V1F, ATP6V1G1, ATP6V1H, ATP8A1, ATRN, ATXN10, AUP1, AVP, AXL, AZGP1, AZU1, B2M, B3GAT1, B3GAT3, B3GNT8, B4GALT1, B4GALT3, B4GALT4, B4GAT1, BAG6, BAGE, BAGE2, BAGE3, BAGE4, BAGE5
9. BAIAP2, BAIAP2L1, BASP1, BAX, BBOX1, BCAM, BCAN, BCAS1, BCHE, BCR, BDH2, BDNF, BEND7, BGLAP, BGN, BHMT, BHMT2, BIN2, BIVM, BLMH, BLOC1S1, BLOC1S5, BLOC1S6, BLVRA, BLVRB, BMP1, BMP10, BMP15, BMP2, BMP3, BMP4, BMP5, BMP6, BMP7, BMP8A, BMP8B, BMPER, BMPR2, BPGM, BPI, BPIFA1, BPIFA2, BPIFA3, BPIFA4P, BPIFB1, BPIFB2, BPIFB3, BPIFB4, BPIFB6, BPIFC
10. BPTF, BRICD5, BRINP2, BRINP3, BRK1, BROX, BRPF3, BSG, BSPH1, BST1, BST2, BTBD17, BTC, BTD, BTG2, BTN1A1, C11orf52, C11orf54, C14orf93, C15orf61, C16orf89, C17orf67, C17orf99, C19orf18, C1GALT1C1, C1QA, C1QB, C1QBP, C1QC, C1QL1, C1QL2, C1QL3, C1QL4, C1QTNF1, C1QTNF12, C1QTNF2, C1QTNF3, C1QTNF4, C1QTNF5, C1QTNF6, C1QTNF7, C1QTNF8, C1QTNF9, C1QTNF9B, C1R, C1RL, C1S, C1orf54, C2, C22orf39
11. C2orf66, C3, C3P1, C3orf33, C4A, C4B, C4BPA, C4BPB, C5, C5orf46, C6, C6orf120, C6orf15, C7, C8A, C8B, C8G, C9, C9orf72, CA1, CA11, CA2, CA4, CA6, CAB39, CABP1, CABP4, CABYR, CACNA2D1, CACYBP, CAD, CALB1, CALCA, CALCB, CALM1, CALML3, CALML5, CALR, CALU, CAMK4, CAMP, CAND1, CANT1, CANX, CAP1, CAPG, CAPN1, CAPN2, CAPN5, CAPN7
12. CAPNS1, CAPZA1, CAPZA2, CAPZB, CARD11, CARMIL1, CARTPT, CASP4, CASP7, CAT, CBLIF, CBLN1, CBLN2, CBLN3, CBLN4, CBR1, CBR3, CC2D1A, CCBE1, CCDC126, CCDC134, CCDC180, CCDC3, CCDC39, CCDC40, CCDC80, CCDC88C, CCER2, CCK, CCL1, CCL11, CCL13, CCL14, CCL15, CCL16, CCL17, CCL18, CCL19, CCL2, CCL20, CCL21, CCL22, CCL23, CCL24, CCL25, CCL26, CCL27, CCL28, CCL3, CCL3L1
13. CCL4, CCL4L1, CCL5, CCL7, CCL8, CCN1, CCN2, CCN3, CCN4, CCN5, CCN6, CCT2, CCT3, CCT4, CCT5, CCT6A, CCT7, CCT8, CD101, CD109, CD14, CD160, CD163, CD163L1, CD164, CD177, CD19, CD1A, CD1B, CD1C, CD1D, CD1E, CD2, CD200R1, CD209, CD22, CD248, CD27, CD274, CD2AP, CD300A, CD300H, CD300LD-AS1, CD34, CD36, CD37, CD38, CD40, CD40LG, CD44
14. CD46, CD47, CD48, CD52, CD53, CD55, CD58, CD59, CD5L, CD6, CD63, CD70, CD74, CD79B, CD81, CD82, CD86, CD8A, CD8B, CD9, CD99L2, CDA, CDC37, CDC37L1, CDC42, CDC42BPA, CDC42BPB, CDCP1, CDH1, CDH11, CDH13, CDH15, CDH16, CDH8, CDHR2, CDHR5, CDK1, CDK13, CDK5RAP2, CDKL1, CDNF, CDSN, CEACAM1, CEACAM16, CEACAM5, CEACAM6, CEACAM7, CEACAM8, CECR9, CEL
15. CELA1, CELA2A, CELA2B, CELA3A, CELA3B, CELF2-AS1, CEMIP, CEMIP2, CEP164, CEP250, CEP290, CER1, CES1P1, CES3, CES4A, CES5A, CETP, CFAP20, CFAP221, CFAP43, CFAP45, CFAP53, CFAP54, CFAP58, CFAP70, CFB, CFC1, CFC1B, CFD, CFH, CFHR1, CFHR2, CFHR3, CFHR4, CFHR5, CFI, CFL1, CFL2, CFP, CGA, CGB1, CGB2, CGB7, CGB8, CGREF1, CHAD, CHADL, CHCHD3, CHEK1, CHGA
16. CHGB, CHI3L1, CHI3L2, CHIA, CHID1, CHIT1, CHL1, CHLSN, CHMP1A, CHMP1B, CHMP2A, CHMP2B, CHMP3, CHMP4B, CHMP5, CHMP6, CHP1, CHRD, CHRDL1, CHRDL2, CHST14, CHST9, CHSY1, CIB1, CIB2, CILP, CILP2, CIROZ, CKAP4, CKB, CKLF, CKM, CLCA1, CLCA2, CLCA4, CLCF1, CLEC11A, CLEC18A, CLEC18B, CLEC18C, CLEC19A, CLEC3A, CLEC3B, CLEC4M, CLIC1, CLIC3, CLIC4, CLIC5, CLIC6, CLN5
17. CLPS, CLPSL1, CLPSL2, CLRN3, CLSTN1, CLTC, CLTCL1, CLTRN, CLU, CLUL1, CMA1, CMBL, CMPK1, CMTM1, CMTM2, CMTM3, CMTM5, CMTM7, CMTM8, CNDP1, CNDP2, CNKSR2, CNMD, CNN2, CNOT1, CNP, CNPY4, CNTF, CNTFR, CNTLN, CNTN1, CNTN3, CNTN4, CNTN5, CNTNAP3, COASY, COBLL1, COCH, COL10A1, COL11A1, COL11A2, COL12A1, COL13A1, COL14A1, COL15A1, COL16A1, COL17A1, COL18A1, COL19A1, COL1A1
18. COL1A2, COL20A1, COL21A1, COL22A1, COL23A1, COL24A1, COL25A1, COL26A1, COL27A1, COL28A1, COL2A1, COL3A1, COL4A1, COL4A2, COL4A3, COL4A4, COL4A5, COL4A6, COL5A1, COL5A2, COL5A3, COL6A1, COL6A2, COL6A3, COL6A5, COL6A6, COL7A1, COL8A1, COL8A2, COL9A1, COL9A2, COL9A3, COLEC10, COLEC11, COLQ, COMMD3, COMMD9, COMP, COMT, COPA, COPS8, CORIN, CORO1A, CORO1B, CORT, COTL1, CP, CPA1, CPA2, CPA3
19. CPA4, CPA5, CPA6, CPAMD8, CPB1, CPB2, CPD, CPE, CPM, CPN1, CPN2, CPNE1, CPNE2, CPNE3, CPNE4, CPNE5, CPNE6, CPNE7, CPNE8, CPNE9, CPO, CPPED1, CPQ, CPVL, CPXM1, CPXM2, CPZ, CR1, CR1L, CR2, CRABP2, CRACR2A, CRB1, CRB2, CRB3, CREB5, CREG1, CREG2, CRELD2, CRH, CRHBP, CRIM1, CRIPTO, CRIPTO3, CRISP1, CRISP2, CRISP3, CRISPLD1, CRISPLD2, CRK
20. CRLF1, CRLF2, CRNN, CROCC, CRP, CRTAC1, CRTAP, CRTC2, CRY2, CRYAB, CRYL1, CRYM, CRYZ, CS, CSE1L, CSF1, CSF2, CSF2RA, CSF3, CSF3R, CSH1, CSH2, CSHL1, CSK, CSN1S1, CSN2, CSN3, CSNK2B, CSPG4, CSPG5, CSRP1, CST1, CST11, CST2, CST3, CST4, CST5, CST6, CST7, CST8, CST9, CST9L, CST9LP1, CSTA, CSTB, CSTL1, CTBS, CTDSP1, CTDSPL, CTF1
21. CTH, CTHRC1, CTNNB1, CTNND1, CTNS, CTRB1, CTRB2, CTRL, CTSA, CTSB, CTSC, CTSD, CTSF, CTSG, CTSH, CTSK, CTSL, CTSO, CTSS, CTSV, CTSW, CTSZ, CUBN, CUL3, CUL4B, CUTA, CUX2, CUZD1, CWH43, CX3CL1, CXADR, CXCL1, CXCL10, CXCL11, CXCL12, CXCL13, CXCL14, CXCL16, CXCL17, CXCL2, CXCL3, CXCL5, CXCL6, CXCL8, CXCL9, CXCR4, CYB5D2, CYB5R1, CYB5R3, CYBRD1
22. CYFIP1, CYFIP2, CYP2J2, CYP4A22, CYRIB, CYSRT1, CYSTM1, CYTL1, DAAM2, DAG1, DAND5, DAO, DARS1, DAW1, DBH, DBI, DBNL, DCD, DCN, DCTN2, DCXR, DDAH1, DDAH2, DDB1, DDC, DDR1, DDT, DDTL, DDX11, DDX19B, DDX23, DDX3X, DDX5, DEAF1, DEFA1B, DEFA3, DEFA4, DEFA5, DEFA6, DEFB1, DEFB103B, DEFB104A, DEFB105A, DEFB106B, DEFB107B, DEFB108A, DEFB108B, DEFB109B, DEFB109C, DEFB109D
23. DEFB110, DEFB112, DEFB113, DEFB114, DEFB115, DEFB116, DEFB118, DEFB119, DEFB121, DEFB123, DEFB124, DEFB125, DEFB126, DEFB127, DEFB128, DEFB129, DEFB130A, DEFB130B, DEFB131A, DEFB131B, DEFB132, DEFB133, DEFB134, DEFB135, DEFB136, DEFB4A, DERA, DERPC, DES, DHH, DHRS11, DHRS13, DHRS4L2, DHRSX, DHX36, DICER1, DIP2B, DIPK2A, DIPK2B, DKK1, DKK2, DKK3, DKK4, DKKL1, DLG1, DLG3, DLK1, DLL1, DMBT1, DMKN
24. DMP1, DMXL2, DNAAF1, DNAAF11, DNAAF19, DNAAF2, DNAAF3, DNAAF4, DNAH1, DNAH11, DNAH5, DNAH9, DNAI1, DNAJA1, DNAJA2, DNAJB1, DNAJB11, DNAJB9, DNAJC13, DNAJC3, DNAJC7, DNAJC9, DNASE1, DNASE1L1, DNASE1L2, DNASE1L3, DNASE2, DNASE2B, DNHD1, DNM1, DNM2, DNM3, DNPEP, DNPH1, DOCK10, DOCK2, DOP1B, DPCD, DPEP1, DPP3, DPP4, DPP7, DPT, DPYS, DPYSL2, DPYSL3, DRAXIN, DRC1, DSC1, DSC2
25. DSC3, DSCAM, DSCAML1, DSG2, DSG3, DSN1, DSP, DSPP, DSTN, DUOX2, DUSP26, DUT, DYNC1H1, DYNC2H1, DYNC2I1, DYNLT1, DYSF, EBI3, ECE1, ECH1, ECM1, ECM2, ECRG4, EDA, EDDM13, EDDM3A, EDDM3B, EDIL3, EDN1, EDN2, EDN3, EEA1, EEF1A1, EEF1A1P5, EEF1G, EEF2, EFEMP1, EFEMP2, EFNA1, EFNA4, EFNB1, EGF, EGFL6, EGFL7, EGFL8, EGFLAM, EGFR, EHD1, EHD2, EHD4
26. EIF2A, EIF2S1, EIF2S3, EIF3B, EIF3E, EIF3H, EIF3I, EIF4A1, EIF4E, EIF6, ELANE, ELAPOR1, ELFN2, ELN, ELOA, ELSPBP1, EMC10, EMCN, EMID1, EMILIN1, EMILIN2, EMILIN3, EML5, ENAM, ENDOD1, ENDOU, ENG, ENHO, ENO1, ENO2, ENO3, ENOX1, ENOX2, ENPEP, ENPP1, ENPP2, ENPP3, ENPP4, ENPP5, ENPP6, ENTPD1, ENTPD2, ENTPD5, ENTPD6, EPB41L2, EPCAM, EPCIP, EPDR1, EPGN, EPHA10
27. EPHA3, EPHB1, EPHB2, EPHB3, EPHB4, EPHB6, EPHX2, EPN3, EPO, EPOR, EPPIN, EPS8, EPS8L1, EPS8L2, EPX, EPYC, ERAP1, ERBB3, ERBB4, EREG, ERFE, ERMN, ERO1A, ERP44, ERVH48-1, ERVMER34-1, ESD, ESF1, ESM1, EVA1C, EVPL, EXOC3-AS1, EXOSC9, EXT2, EXTL2, EYS, EZR, F10, F11, F11R, F12, F13A1, F13B, F2, F2R, F2RL2, F2RL3, F3, F5, F7
28. F8, F9, FABP1, FABP3, FABP4, FABP5, FAF2, FAH, FAM151A, FAM151B, FAM168B, FAM174C, FAM180A, FAM180B, FAM184A, FAM209A, FAM20A, FAM20C, FAM234A, FAM237A, FAM237B, FAM24A, FAM24B, FAM3A, FAM3B, FAM3C, FAM3D, FAP, FAS, FASLG, FASN, FAT1, FAT2, FAT4, FAU, FBL, FBLN1, FBLN2, FBLN5, FBLN7, FBN1, FBN2, FBN3, FBP1, FBP2, FBXO45, FCAR, FCER2, FCGBP, FCGR3A
29. FCGR3B, FCGRT, FCMR, FCN1, FCN2, FCN3, FDCSP, FERMT3, FETUB, FGA, FGB, FGF1, FGF10, FGF12, FGF16, FGF17, FGF18, FGF19, FGF2, FGF20, FGF21, FGF22, FGF23, FGF3, FGF4, FGF5, FGF6, FGF7, FGF8, FGF9, FGFBP1, FGFBP2, FGFBP3, FGFR1, FGFR2, FGFR3, FGFR4, FGG, FGL1, FGL2, FGR, FH, FIBCD1, FIBIN, FIGNL1, FJX1, FKBP4, FKBP5, FKBPL, FKRP
30. FKTN, FLG2, FLNA, FLNB, FLOT1, FLOT2, FLRT1, FLRT2, FLRT3, FLT1, FLT3LG, FLT4, FMNL1, FMOD, FN1, FNDC1, FNDC4, FNDC5, FNDC7, FOLH1, FOLH1B, FOLR1, FOLR2, FOLR3, FREM1, FREM2, FREM3, FRK, FRMD4B, FRMD7, FRZB, FSCN1, FSHB, FST, FSTL1, FSTL3, FSTL4, FSTL5, FTCD, FTH1, FTL, FUCA1, FUCA2, FURIN, FUT1, FUT2, FUT3, FUT6, FUT8, FUZ
31. FXYD2, FXYD3, FZD10, FZD9, G6PD, GAA, GABBR1, GABRB2, GAL, GAL3ST4, GALK1, GALM, GALNS, GALNT1, GALNT2, GALNT3, GALNT4, GALNT7, GALP, GANAB, GAPDH, GARS1, GART, GAS6, GAS8, GASK1A, GAST, GATD1, GATM, GBA1, GBE1, GBP1, GBP6, GC, GCA, GCG, GCNT1, GCNT3, GDF1, GDF10, GDF11, GDF15, GDF2, GDF3, GDF5, GDF6, GDF7, GDF9, GDI2, GDNF
32. GDPD3, GEMIN4, GET3, GFER, GFOD1, GFOD2, GFPT1, GFRA1, GFRA4, GFUS, GGACT, GGCT, GGH, GGT1, GGT2P, GGT3P, GGT6, GGTLC2, GGTLC3, GH1, GH2, GHDC, GHITM, GHR, GHRH, GHRL, GIP, GIPC1, GIPC2, GK, GK2, GKN1, GKN2, GKN3P, GLA, GLB1, GLB1L, GLB1L2, GLDN, GLE1, GLG1, GLIPR1, GLIPR1L1, GLIPR1L2, GLIPR2, GLO1, GLOD4, GLRX, GLT1D1, GLUL
33. GM2A, GMDS, GMFG, GMNC, GMPPA, GNA11, GNA13, GNA14, GNAI1, GNAI2, GNAI3, GNAL, GNAQ, GNAS, GNB1, GNB2, GNB3, GNB4, GNG12, GNG2, GNG4, GNG5, GNG7, GNL1, GNL3, GNLY, GNPDA1, GNPTG, GNRH1, GNRH2, GNS, GOLGA4, GOLGA7, GOLM1, GOT1, GOT2, GP1BA, GP2, GP5, GP6, GPA33, GPC1, GPC2, GPC4, GPC5, GPC6, GPD1, GPD1L, GPHA2, GPHB5
34. GPI, GPIHBP1, GPLD1, GPM6A, GPR155, GPR15LG, GPRASP3, GPRC5A, GPRC5B, GPRC5C, GPRC5D, GPT, GPX3, GPX4, GPX5, GPX6, GPX7, GRB2, GREB1, GREM1, GREM2, GRHPR, GRIA1, GRIA4, GRID1, GRIN1, GRIPAP1, GRN, GRP, GSDMD, GSN, GSR, GSS, GSTA1, GSTA2, GSTA3, GSTA5, GSTCD, GSTK1, GSTM2, GSTM3, GSTO1, GSTO2, GSTP1, GSTT1, GSTT2, GSTT2B, GTPBP2, GUCA2A, GUCA2B
35. GUSB, GYG1, GZMA, GZMB, GZMH, GZMK, GZMM, H1-8, H2AC1, H2AC12, H2AC14, H2AC15, H2AC18, H2AC20, H2AC21, H2AC25, H2AC4, H2AC6, H2AC7, H2AJ, H2AX, H2AZ1, H2AZ2, H2BC11, H2BC12, H2BC12L, H2BC13, H2BC14, H2BC15, H2BC18, H2BC21, H2BC5, H2BC7, H2BC9, H3-3A, H3-4, H3C11, H3C15, H4C4, HABP2, HABP4, HAMP, HAPLN1, HAPLN2, HAPLN3, HAPLN4, HAS2, HAS3, HBA2, HBB
36. HBD, HBE1, HBEGF, HBG2, HBS1L, HBZ, HCG22, HCRT, HDGF, HDGFL3, HDHD2, HDLBP, HEBP1, HEBP2, HEG1, HEXA, HEXB, HEXD, HFE, HGD, HGF, HGFAC, HGS, HHIP, HHIPL1, HHIPL2, HHLA1, HID1, HILPDA, HINT1, HIRA, HJV, HK3, HLA-A, HLA-B, HLA-C, HLA-DRA, HLA-DRB1, HLA-DRB5, HLA-E, HLA-F, HLA-G, HLA-H, HMCN1, HMCN2, HMGB1, HMGB2, HMGN2, HMOX1, HMSD
37. HNMT, HNRNPA1, HNRNPA2B1, HNRNPC, HNRNPK, HNRNPL, HNRNPM, HP, HPD, HPGD, HPN, HPR, HPRT1, HPSE, HPSE2, HPX, HRG, HRNR, HSD11B1L, HSP90AA1, HSP90AA2P, HSP90AB1, HSP90AB2P, HSP90AB3P, HSP90B1, HSPA12A, HSPA13, HSPA1A, HSPA1B, HSPA1L, HSPA2, HSPA4, HSPA5, HSPA6, HSPA7, HSPA8, HSPA9, HSPB1, HSPB6, HSPBP1, HSPD1, HSPE1, HSPG2, HSPH1, HTN1, HTN3, HTRA1, HTRA3, HTRA4, HUWE1
38. HYAL1, HYAL3, HYOU1, IAPP, IARS1, IBSP, ICAM1, ICAM3, ICAM4, ICOS, ICOSLG, IDE, IDH1, IDH2, IDUA, IFI30, IFI35, IFNA10, IFNA13, IFNA14, IFNA16, IFNA17, IFNA2, IFNA21, IFNA4, IFNA5, IFNA6, IFNA7, IFNA8, IFNAR2, IFNB1, IFNE, IFNG, IFNK, IFNL1, IFNL2, IFNL3, IFNL4, IFNW1, IFT172, IGF1, IGF2, IGF2R, IGFALS, IGFBP1, IGFBP2, IGFBP3, IGFBP4, IGFBP5, IGFBP6
39. IGFBP7, IGFBPL1, IGFL1, IGFL2, IGFL3, IGFL4, IGHA1, IGHA2, IGHD, IGHD1-1, IGHE, IGHG1, IGHG2, IGHG3, IGHG4, IGHJ1, IGHM, IGHV1-18, IGHV1-2, IGHV1-24, IGHV1-3, IGHV1-38-4, IGHV1-45, IGHV1-46, IGHV1-58, IGHV1-69, IGHV1-69-2, IGHV1-69D, IGHV1-8, IGHV2-26, IGHV2-5, IGHV2-70, IGHV2-70D, IGHV3-11, IGHV3-13, IGHV3-15, IGHV3-16, IGHV3-20, IGHV3-21, IGHV3-23, IGHV3-30, IGHV3-30-3, IGHV3-30-5, IGHV3-33, IGHV3-35, IGHV3-38, IGHV3-38-3, IGHV3-43, IGHV3-43D, IGHV3-48
40. IGHV3-49, IGHV3-53, IGHV3-64, IGHV3-64D, IGHV3-66, IGHV3-7, IGHV3-72, IGHV3-73, IGHV3-74, IGHV3-9, IGHV4-28, IGHV4-30-2, IGHV4-30-4, IGHV4-31, IGHV4-34, IGHV4-38-2, IGHV4-39, IGHV4-4, IGHV4-59, IGHV4-61, IGHV5-10-1, IGHV5-51, IGHV6-1, IGHV7-4-1, IGHV7-81, IGHV8-51-1, IGIP, IGKC, IGKJ1, IGKV1-12, IGKV1-13, IGKV1-16, IGKV1-17, IGKV1-27, IGKV1-33, IGKV1-37, IGKV1-39, IGKV1-5, IGKV1-6, IGKV1-8, IGKV1-9, IGKV1D-12, IGKV1D-13, IGKV1D-16, IGKV1D-17, IGKV1D-33, IGKV1D-37, IGKV1D-39, IGKV1D-42, IGKV1D-43
41. IGKV1D-8, IGKV2-24, IGKV2-28, IGKV2-29, IGKV2-30, IGKV2-40, IGKV2D-24, IGKV2D-26, IGKV2D-28, IGKV2D-29, IGKV2D-30, IGKV2D-40, IGKV3-11, IGKV3-15, IGKV3-20, IGKV3-7, IGKV3D-11, IGKV3D-15, IGKV3D-20, IGKV3D-7, IGKV4-1, IGKV5-2, IGKV6-21, IGKV6D-21, IGKV6D-41, IGLC1, IGLC2, IGLC3, IGLC6, IGLC7, IGLJ1, IGLL1, IGLL5, IGLON5, IGLV1-36, IGLV1-40, IGLV1-44, IGLV1-47, IGLV1-50, IGLV1-51, IGLV10-54, IGLV11-55, IGLV2-11, IGLV2-14, IGLV2-18, IGLV2-23, IGLV2-33, IGLV2-8, IGLV3-1, IGLV3-10
42. IGLV3-12, IGLV3-16, IGLV3-19, IGLV3-21, IGLV3-22, IGLV3-25, IGLV3-27, IGLV3-32, IGLV3-9, IGLV4-3, IGLV4-60, IGLV4-69, IGLV5-37, IGLV5-39, IGLV5-45, IGLV5-48, IGLV5-52, IGLV6-57, IGLV7-43, IGLV7-46, IGLV8-61, IGLV9-49, IGSF1, IGSF10, IGSF8, IHH, IL10, IL11, IL11RA, IL12A, IL12B, IL13, IL13RA2, IL15, IL15RA, IL16, IL17A, IL17B, IL17C, IL17D, IL17F, IL17RA, IL17RB, IL17RE, IL17REL, IL18, IL18BP, IL19, IL1A, IL1B
43. IL1F10, IL1R1, IL1R2, IL1RAP, IL1RL1, IL1RN, IL2, IL20, IL21, IL22, IL22RA2, IL23A, IL24, IL25, IL26, IL27, IL3, IL31, IL32, IL33, IL34, IL36A, IL36B, IL36G, IL36RN, IL37, IL4, IL4I1, IL4R, IL5, IL5RA, IL6, IL6R, IL6ST, IL7, IL7R, IL9, IL9R, ILF2, ILF3, IMPDH1, IMPDH2, IMPG1, IMPG2, INA, INHA, INHBA, INHBB, INHBC, INHBE